CPD-598 (cpd28773) in ModelSEED biochemistry

formula C3H7N3O3, charge 0, mass 133.0

Formed in:
- Allantoate <=> CO2 + NH3 + CPD-598 (rxn30605)
Consumed in:
- H2O + CPD-598 <=> NH3 + Ureidoglycolate (rxn31105)